Transport in Levilactobacillus brevis (part 1 of 2)
Subsystem of Ankrah2021 - Genome scale metabolic model of Drosophila gut microbe Lactobacillus brevis (BioModels MODEL2002040005), a genome-scale metabolic model of Levilactobacillus brevis. It holds 184 reactions and 106 genes.

reaction | equation | compartment | EC | gene rule | PMID
ALAASPabc | L-alanyl-L-aspartate [extracellular] + ATP [cytoplasm] + H2O [cytoplasm] => ADP [cytoplasm] + L-alanyl-L-aspartate [cytoplasm] + H+ [cytoplasm] + Phosphate [cytoplasm] | several | - | LbDm2_1317 or LbDm2_1319 or LbDm2_1318 or LbDm2_1938 or LbDm2_1321 or LbDm2_1511 or LbDm2_1230 or LbDm2_1953 or LbDm2_1321 or LbDm2_1321 | -
ALAGLNabc | L-alanyl-L-glutamine [extracellular] + ATP [cytoplasm] + H2O [cytoplasm] => ADP [cytoplasm] + L-alanyl-L-glutamine [cytoplasm] + H+ [cytoplasm] + Phosphate [cytoplasm] | several | - | LbDm2_1317 or LbDm2_1319 or LbDm2_1318 or LbDm2_1953 or LbDm2_1321 or LbDm2_1321 or LbDm2_1511 or LbDm2_1230 or LbDm2_1321 or LbDm2_1938 | -
ALAGLUabc | L-alanyl-L-glutamate [extracellular] + ATP [cytoplasm] + H2O [cytoplasm] => ADP [cytoplasm] + L-alanyl-L-glutamate [cytoplasm] + H+ [cytoplasm] + Phosphate [cytoplasm] | several | - | LbDm2_1317 or LbDm2_1319 or LbDm2_1318 or LbDm2_1321 or LbDm2_1953 or LbDm2_1321 or LbDm2_1511 or LbDm2_1230 or LbDm2_1321 or LbDm2_1938 | -
ALAGLYabc | L-alanylglycine [extracellular] + ATP [cytoplasm] + H2O [cytoplasm] => ADP [cytoplasm] + L-alanylglycine [cytoplasm] + H+ [cytoplasm] + Phosphate [cytoplasm] | several | - | LbDm2_1317 or LbDm2_1319 or LbDm2_1318 or LbDm2_1511 or LbDm2_1230 or LbDm2_1321 or LbDm2_1938 or LbDm2_1953 or LbDm2_1321 or LbDm2_1321 | -
ALAHISabc | L-alanyl-L-histidine [extracellular] + ATP [cytoplasm] + H2O [cytoplasm] => ADP [cytoplasm] + L-alanyl-L-histidine [cytoplasm] + H+ [cytoplasm] + Phosphate [cytoplasm] | several | - | LbDm2_1317 or LbDm2_1319 or LbDm2_1318 or LbDm2_1230 or LbDm2_1511 or LbDm2_1321 or LbDm2_1938 or LbDm2_1321 or LbDm2_1953 or LbDm2_1321 | -
ALALEUabc | L-alanyl-L-leucine [extracellular] + ATP [cytoplasm] + H2O [cytoplasm] => ADP [cytoplasm] + L-alanyl-L-leucine [cytoplasm] + H+ [cytoplasm] + Phosphate [cytoplasm] | several | - | LbDm2_1317 or LbDm2_1319 or LbDm2_1318 or LbDm2_1321 or LbDm2_1953 or LbDm2_1321 or LbDm2_1511 or LbDm2_1230 or LbDm2_1321 or LbDm2_1938 | -
ALATHRabc | L-alanyl-L-threonine [extracellular] + ATP [cytoplasm] + H2O [cytoplasm] => ADP [cytoplasm] + L-alanyl-L-threonine [cytoplasm] + H+ [cytoplasm] + Phosphate [cytoplasm] | several | - | LbDm2_1317 or LbDm2_1319 or LbDm2_1318 or LbDm2_1230 or LbDm2_1511 or LbDm2_1938 or LbDm2_1321 or LbDm2_1321 or LbDm2_1953 or LbDm2_1321 | -
CGLYabc | ATP [cytoplasm] + Cys-Gly [extracellular] + H2O [cytoplasm] => ADP [cytoplasm] + Cys-Gly [cytoplasm] + H+ [cytoplasm] + Phosphate [cytoplasm] | several | - | LbDm2_1317 or LbDm2_1319 or LbDm2_1318 or LbDm2_1953 or LbDm2_1321 or LbDm2_1321 or LbDm2_1938 or LbDm2_1321 or LbDm2_1511 or LbDm2_1230 | -
GLYASNabc | ATP [cytoplasm] + Glycyl-L-asparagine [extracellular] + H2O [cytoplasm] => ADP [cytoplasm] + Glycyl-L-asparagine [cytoplasm] + H+ [cytoplasm] + Phosphate [cytoplasm] | several | - | LbDm2_1317 or LbDm2_1319 or LbDm2_1318 or LbDm2_1938 or LbDm2_1321 or LbDm2_1230 or LbDm2_1511 or LbDm2_1953 or LbDm2_1321 or LbDm2_1321 | -
GLYASPabc | ATP [cytoplasm] + Glycyl-L-aspartate [extracellular] + H2O [cytoplasm] => ADP [cytoplasm] + Glycyl-L-aspartate [cytoplasm] + H+ [cytoplasm] + Phosphate [cytoplasm] | several | - | LbDm2_1317 or LbDm2_1319 or LbDm2_1318 or LbDm2_1953 or LbDm2_1321 or LbDm2_1321 or LbDm2_1321 or LbDm2_1938 or LbDm2_1230 or LbDm2_1511 | -
GLYCYSabc: Gly-Cys ABC transporters | ATP [cytoplasm] + Gly-Cys [extracellular] + H2O [cytoplasm] => ADP [cytoplasm] + Gly-Cys [cytoplasm] + H+ [cytoplasm] + Phosphate [cytoplasm] | several | - | LbDm2_1317 or LbDm2_1319 or LbDm2_1318 or LbDm2_1321 or LbDm2_1953 or LbDm2_1321 or LbDm2_1511 or LbDm2_1230 or LbDm2_1938 or LbDm2_1321 | -
GLYGLNabc | ATP [cytoplasm] + Glycyl-L-glutamine [extracellular] + H2O [cytoplasm] => ADP [cytoplasm] + Glycyl-L-glutamine [cytoplasm] + H+ [cytoplasm] + Phosphate [cytoplasm] | several | - | LbDm2_1317 or LbDm2_1319 or LbDm2_1318 or LbDm2_1230 or LbDm2_1511 or LbDm2_1938 or LbDm2_1321 or LbDm2_1321 or LbDm2_1953 or LbDm2_1321 | -
GLYGLUabc | ATP [cytoplasm] + Glycyl-L-glutamate [extracellular] + H2O [cytoplasm] => ADP [cytoplasm] + Glycyl-L-glutamate [cytoplasm] + H+ [cytoplasm] + Phosphate [cytoplasm] | several | - | LbDm2_1317 or LbDm2_1319 or LbDm2_1318 or LbDm2_1953 or LbDm2_1321 or LbDm2_1321 or LbDm2_1938 or LbDm2_1321 or LbDm2_1511 or LbDm2_1230 | -
GLYLEUPEPT1tc: Transport of Glycylleucine by the apical PEPT1 amino acid transporters across the brush border cells of the enterocytes of the intestine and renal cells | ATP [cytoplasm] + Glycylleucine [extracellular] + H2O [cytoplasm] => ADP [cytoplasm] + Glycylleucine [cytoplasm] + H+ [cytoplasm] + Phosphate [cytoplasm] | several | - | LbDm2_1317 or LbDm2_1319 or LbDm2_1318 or LbDm2_1321 or LbDm2_1953 or LbDm2_1321 or LbDm2_1230 or LbDm2_1511 or LbDm2_1938 or LbDm2_1321 | -
GLYMETabc | ATP [cytoplasm] + Glycyl-L-methionine [extracellular] + H2O [cytoplasm] => ADP [cytoplasm] + Glycyl-L-methionine [cytoplasm] + H+ [cytoplasm] + Phosphate [cytoplasm] | several | - | LbDm2_1317 or LbDm2_1319 or LbDm2_1318 or LbDm2_1321 or LbDm2_1938 or LbDm2_1511 or LbDm2_1230 or LbDm2_1321 or LbDm2_1953 or LbDm2_1321 | -
GLYPHEabc | ATP [cytoplasm] + Glycylphenylalanine [extracellular] + H2O [cytoplasm] => ADP [cytoplasm] + Glycylphenylalanine [cytoplasm] + H+ [cytoplasm] + Phosphate [cytoplasm] | several | - | LbDm2_1317 or LbDm2_1319 or LbDm2_1318 or LbDm2_1938 or LbDm2_1321 or LbDm2_1230 or LbDm2_1511 or LbDm2_1953 or LbDm2_1321 or LbDm2_1321 | -
GLYPROabc | ATP [cytoplasm] + Glycylproline [extracellular] + H2O [cytoplasm] => ADP [cytoplasm] + Glycylproline [cytoplasm] + H+ [cytoplasm] + Phosphate [cytoplasm] | several | - | LbDm2_1317 or LbDm2_1319 or LbDm2_1318 or LbDm2_1321 or LbDm2_1938 or LbDm2_1511 or LbDm2_1230 or LbDm2_1321 or LbDm2_1953 or LbDm2_1321 | -
GLYTYRabc: Gly-Try ABC transporters | ATP [cytoplasm] + Glycyl-L-tyrosine [extracellular] + H2O [cytoplasm] => ADP [cytoplasm] + Glycyl-L-tyrosine [cytoplasm] + H+ [cytoplasm] + Phosphate [cytoplasm] | several | - | LbDm2_1317 or LbDm2_1319 or LbDm2_1318 or LbDm2_1321 or LbDm2_1953 or LbDm2_1321 or LbDm2_1321 or LbDm2_1938 or LbDm2_1511 or LbDm2_1230 | -
METALAabc | ATP [cytoplasm] + H2O [cytoplasm] + L-methionyl-L-alanine [extracellular] => ADP [cytoplasm] + H+ [cytoplasm] + L-methionyl-L-alanine [cytoplasm] + Phosphate [cytoplasm] | several | - | LbDm2_1317 or LbDm2_1319 or LbDm2_1318 or LbDm2_1511 or LbDm2_1230 or LbDm2_1938 or LbDm2_1321 or LbDm2_1321 or LbDm2_1953 or LbDm2_1321 | -
ALAt2 | L-Alanine [extracellular] + H+ [extracellular] => L-Alanine [cytoplasm] + H+ [cytoplasm] | several | - | non-geneassociatedreaction | -
ASNt2 | L-Asparagine [extracellular] + H+ [extracellular] <=> L-Asparagine [cytoplasm] + H+ [cytoplasm] | several | - | non-geneassociatedreaction | -
ASPt2 | L-Aspartate [extracellular] + H+ [extracellular] => L-Aspartate [cytoplasm] + H+ [cytoplasm] | several | - | non-geneassociatedreaction | -
CYSabcpp: L-cysteine uptake via ABC system | ATP [cytoplasm] + L-Cysteine [extracellular] + H2O [cytoplasm] => ADP [cytoplasm] + L-Cysteine [cytoplasm] + H+ [cytoplasm] + Phosphate [cytoplasm] | several | 3.6.3.21 | - | -
CYSt2 | L-Cysteine [extracellular] + H+ [extracellular] => L-Cysteine [cytoplasm] + H+ [cytoplasm] | several | - | non-geneassociatedreaction | -
DSERt2: D-serine transport via proton symport | H+ [extracellular] + D-Serine [extracellular] <=> H+ [cytoplasm] + D-Serine [cytoplasm] | several | - | LbDm2_0417 or LbDm2_0417 or LbDm2_0738 | -
GLNabc: L-glutamine transport via ABC system | ATP [cytoplasm] + L-Glutamine [extracellular] + H2O [cytoplasm] => ADP [cytoplasm] + L-Glutamine [cytoplasm] + H+ [cytoplasm] + Phosphate [cytoplasm] | several | 3.6.3.21 | (LbDm2_1324 and LbDm2_0564) or (LbDm2_0683 and LbDm2_0682 and LbDm2_0681) or (LbDm2_0726 and LbDm2_0727) or (LbDm2_1327 and LbDm2_1326 and LbDm2_1325 and LbDm2_1324) | -
GLUt2 | L-Glutamate [extracellular] + H+ [extracellular] <=> L-Glutamate [cytoplasm] + H+ [cytoplasm] | several | - | LbDm2_2052 | -
GLYt2 | Glycine [extracellular] + H+ [extracellular] <=> Glycine [cytoplasm] + H+ [cytoplasm] | several | - | LbDm2_0417 or LbDm2_0417 or LbDm2_0738 | -
ILEabc: L-isoleucine transport via ABC system | ATP [cytoplasm] + H2O [cytoplasm] + L-Isoleucine [extracellular] => ADP [cytoplasm] + H+ [cytoplasm] + L-Isoleucine [cytoplasm] + Phosphate [cytoplasm] | several | - | LbDm2_2625 and LbDm2_1880 | -
ILEt2 | H+ [extracellular] + L-Isoleucine [extracellular] => H+ [cytoplasm] + L-Isoleucine [cytoplasm] | several | - | LbDm2_1673 or LbDm2_1673 or LbDm2_1914 | -
LEUabc: L-leucine transport via ABC system | ATP [cytoplasm] + H2O [cytoplasm] + L-Leucine [extracellular] => ADP [cytoplasm] + H+ [cytoplasm] + L-Leucine [cytoplasm] + Phosphate [cytoplasm] | several | - | LbDm2_2625 and LbDm2_1880 | -
LEUt6: L leucine transport in via proton antiport  vacuolar | H+ [extracellular] + L-Leucine [extracellular] <=> H+ [cytoplasm] + L-Leucine [cytoplasm] | several | - | LbDm2_1604 or LbDm2_1673 or LbDm2_1914 or LbDm2_1673 | -
LYSabcpp: L-lysine transport via ABC system | ATP [cytoplasm] + H2O [cytoplasm] + L-Lysine [extracellular] => ADP [cytoplasm] + H+ [cytoplasm] + L-Lysine [cytoplasm] + Phosphate [cytoplasm] | several | 3.6.3.21 | LbDm2_2735 or LbDm2_1220 or LbDm2_2570 | -
LYSt6: L lysine transport in via proton antiport  vacuolar | H+ [extracellular] + L-Lysine [extracellular] <=> H+ [cytoplasm] + L-Lysine [cytoplasm] | several | - | LbDm2_2735 | -
METabc: L-methionine transport via ABC system | ATP [cytoplasm] + H2O [cytoplasm] + L-Methionine [extracellular] => ADP [cytoplasm] + H+ [cytoplasm] + L-Methionine [cytoplasm] + Phosphate [cytoplasm] | several | - | (LbDm2_1509 or LbDm2_1509 or LbDm2_1509) and (LbDm2_1507 or LbDm2_1507 or LbDm2_1507) | -
METt2 | H+ [extracellular] + L-Methionine [extracellular] => H+ [cytoplasm] + L-Methionine [cytoplasm] | several | - | non-geneassociatedreaction | -
PHEt2 | H+ [extracellular] + L-Phenylalanine [extracellular] <=> H+ [cytoplasm] + L-Phenylalanine [cytoplasm] | several | - | non-geneassociatedreaction | -
PROabc: L-proline transport via ABC system | ATP [cytoplasm] + H2O [cytoplasm] + L-Proline [extracellular] => ADP [cytoplasm] + H+ [cytoplasm] + Phosphate [cytoplasm] + L-Proline [cytoplasm] | several | - | LbDm2_1073 or LbDm2_1072 | -
PROt2 | H+ [extracellular] + L-Proline [extracellular] <=> H+ [cytoplasm] + L-Proline [cytoplasm] | several | - | non-geneassociatedreaction | -
SERt2 | H+ [extracellular] + L-Serine [extracellular] <=> H+ [cytoplasm] + L-Serine [cytoplasm] | several | - | no_Lb_equivalent | -
THRabcpp: L-threonine transport via ABC system | ATP [cytoplasm] + H2O [cytoplasm] + L-Threonine [extracellular] => ADP [cytoplasm] + H+ [cytoplasm] + Phosphate [cytoplasm] + L-Threonine [cytoplasm] | several | - | - | -
THRt2 | H+ [extracellular] + L-Threonine [extracellular] => H+ [cytoplasm] + L-Threonine [cytoplasm] | several | - | non-geneassociatedreaction | -
TRPt2 | H+ [extracellular] + L-Tryptophan [extracellular] <=> H+ [cytoplasm] + L-Tryptophan [cytoplasm] | several | - | non-geneassociatedreaction | -
TYRt2 | H+ [extracellular] + L-Tyrosine [extracellular] <=> H+ [cytoplasm] + L-Tyrosine [cytoplasm] | several | - | non-geneassociatedreaction | -
VALabc: L-valine transport via ABC system | ATP [cytoplasm] + H2O [cytoplasm] + L-Valine [extracellular] => ADP [cytoplasm] + H+ [cytoplasm] + Phosphate [cytoplasm] + L-Valine [cytoplasm] | several | - | LbDm2_2625 and LbDm2_1880 | -
VALt2 | H+ [extracellular] + L-Valine [extracellular] <=> H+ [cytoplasm] + L-Valine [cytoplasm] | several | - | LbDm2_1604 or LbDm2_1673 or LbDm2_1914 or LbDm2_1673 | -
26DAPMtex | meso-2,6-Diaminoheptanedioate [extracellular] => meso-2,6-Diaminoheptanedioate [cytoplasm] | several | - | - | -
CHORtex: Chorismate transport via diffusion  extracellular to periplasm | chorismate [extracellular] => chorismate [cytoplasm] | several | - | - | -
HCYS__Ltr: HCYS-Ltr | L-Homocysteine [cytoplasm] <=> L-Homocysteine [extracellular] | several | - | - | -
NH4t: Ammonia reversible transport | Ammonium [extracellular] <=> Ammonium [cytoplasm] | several | - | LbDm2_0208 | -
NO2t3: Nitrite transport out via proton antiport | H+ [extracellular] + Nitrite [cytoplasm] => H+ [cytoplasm] + Nitrite [extracellular] | several | - | no_DmCS_equivalent | -
NO3abc | ATP [cytoplasm] + H2O [cytoplasm] + Nitrate [extracellular] => ADP [cytoplasm] + H+ [cytoplasm] + Nitrate [cytoplasm] + Phosphate [cytoplasm] | several | - | LbDm2_1717 and LbDm2_1718 | -
GLYBt2 | Glycine betaine [extracellular] + H+ [extracellular] <=> Glycine betaine [cytoplasm] + H+ [cytoplasm] | several | - | LbDm2_1482 | -
PTRCabc: Putrescine transport via ABC system | ATP [cytoplasm] + H2O [cytoplasm] + Putrescine [extracellular] => ADP [cytoplasm] + H+ [cytoplasm] + Phosphate [cytoplasm] + Putrescine [cytoplasm] | several | 3.6.3.31 | LbDm2_1417 and LbDm2_1418 and LbDm2_1419 and LbDm2_1420 | -
SPMDabc: Spermidine transport via ABC system | ATP [cytoplasm] + H2O [cytoplasm] + Spermidine [extracellular] => ADP [cytoplasm] + H+ [cytoplasm] + Phosphate [cytoplasm] + Spermidine [cytoplasm] | several | 3.6.3.31 | LbDm2_1417 and LbDm2_1418 and LbDm2_1419 and LbDm2_1420 | -
CHLabc: Choline transport via ABC system | ATP [cytoplasm] + Choline [extracellular] + H2O [cytoplasm] => ADP [cytoplasm] + Choline [cytoplasm] + H+ [cytoplasm] + Phosphate [cytoplasm] | several | - | (LbDm2_1072 and LbDm2_1073) or (LbDm2_1036 and LbDm2_1037 and LbDm2_1038 and LbDm2_1039) | -
CHLt2: Choline transport via proton symport | Choline [extracellular] + H+ [extracellular] <=> Choline [cytoplasm] + H+ [cytoplasm] | several | - | LbDm2_1482 | -
GLYBabc: Glycine betaine transport via ABC system | ATP [cytoplasm] + Glycine betaine [extracellular] + H2O [cytoplasm] => ADP [cytoplasm] + Glycine betaine [cytoplasm] + H+ [cytoplasm] + Phosphate [cytoplasm] | several | - | (LbDm2_1072 and LbDm2_1073) or (LbDm2_1036 and LbDm2_1037 and LbDm2_1038 and LbDm2_1039) | -
12PPDRtpp: (R)-Propane-1,2-diol facilitated transport | (R)-Propane-1,2-diol [extracellular] <=> (R)-Propane-1,2-diol [cytoplasm] | several | - | LbDm2_0823 and LbDm2_0826 and LbDm2_0827 and LbDm2_0835 and LbDm2_0836 | -
2hxict6 | L-2-hydroxyisocaproate [cytoplasm] + H+ [cytoplasm] <=> L-2-hydroxyisocaproate [extracellular] + H+ [extracellular] | several | - | non-geneassociatedreaction | -
2MBALt | 2-Methylbutanal [cytoplasm] <=> 2-Methylbutanal [extracellular] | several | - | non-geneassociatedreaction | -
2MBAt6: 2 methylbutanoic acid transport H symport | 2-methyl butanoic acid [cytoplasm] + H+ [cytoplasm] <=> 2-methyl butanoic acid [extracellular] + H+ [extracellular] | several | - | non-geneassociatedreaction | -
2MBOLt | 2-methylbutanol [cytoplasm] <=> 2-methylbutanol [extracellular] | several | - | non-geneassociatedreaction | -
2MPALt | 2-methylpropanal [cytoplasm] <=> 2-methylpropanal [extracellular] | several | - | non-geneassociatedreaction | -
2MPAt6: 2 methylpropanoic acid transport H symport | 2-methylpropanoic acid [cytoplasm] + H+ [cytoplasm] <=> 2-methylpropanoic acid [extracellular] + H+ [extracellular] | several | - | non-geneassociatedreaction | -
2MPOLt | 2-methylpropanol [cytoplasm] <=> 2-methylpropanol [extracellular] | several | - | non-geneassociatedreaction | -
3MBALt: 3 methylbutanal transport | 3-methylbutanal [cytoplasm] <=> 3-methylbutanal [extracellular] | several | - | non-geneassociatedreaction | -
3MBAt6: 3 methylbutanoic acid transport H symport | 3-methylbutanoic acid [cytoplasm] + H+ [cytoplasm] <=> 3-methylbutanoic acid [extracellular] + H+ [extracellular] | several | - | non-geneassociatedreaction | -
3MBOLt | 3-methylbutanol [cytoplasm] <=> 3-methylbutanol [extracellular] | several | - | non-geneassociatedreaction | -
ACALDt: Acetaldehyde reversible transport | Acetaldehyde [extracellular] <=> Acetaldehyde [cytoplasm] | several | - | non-geneassociatedreaction | -
ACETOLt | Acetol [cytoplasm] <=> Acetol [extracellular] | several | - | - | -
ACGALpts: N acetylgalactosamine PTS | N-Acetyl-D-galactosamine [extracellular] + Phosphoenolpyruvate [cytoplasm] => N-acetylgalactosamine 6-phosphate [cytoplasm] + Pyruvate [cytoplasm] | several | - | - | -
PYRt2: Pyruvate transport in via proton symport | H+ [extracellular] + Pyruvate [extracellular] <=> H+ [cytoplasm] + Pyruvate [cytoplasm] | several | - | non-geneassociatedreaction | -
ACGApts: N-Acetyl-D-glucosamine transport via PEP:Pyr PTS | N-Acetyl-D-glucosamine [extracellular] + Phosphoenolpyruvate [cytoplasm] => N-Acetyl-D-glucosamine 6-phosphate [cytoplasm] + Pyruvate [cytoplasm] | several | - | no_Lb_equivalent | -
ACt6 | Acetate [extracellular] + H+ [extracellular] <=> Acetate [cytoplasm] + H+ [cytoplasm] | several | - | non-geneassociatedreaction | -
ACTNRdiff | R Acetoin [extracellular] <=> R Acetoin [cytoplasm] | several | - | - | -
ACTNSdiff | S Acetoin [extracellular] <=> S Acetoin [cytoplasm] | several | - | - | -
AEPabc: 2 Aminoethyl phosphonate AEP transport via ABC system | (2-Aminoethyl)phosphonate [extracellular] + ATP [cytoplasm] + H2O [cytoplasm] => (2-Aminoethyl)phosphonate [cytoplasm] + ADP [cytoplasm] + H+ [cytoplasm] + Phosphate [cytoplasm] | several | - | LbDm2_1647 and LbDm2_1325 and LbDm2_0530 | -
AKGt2r: 2 oxoglutarate reversible transport via symport | 2-Oxoglutarate [extracellular] + H+ [extracellular] <=> 2-Oxoglutarate [cytoplasm] + H+ [cytoplasm] | several | - | no_Lb_equivalent | -